L-histidine biosynthesis in Rhodopseudomonas palustris (strain BisB18)

Class: Amino-acid biosynthesis

Sub-pathway: L-histidine from 5-phospho-alpha-D-ribose 1-diphosphate
Step 1 of 9: ATP phosphoribosyltransferase, gene hisG (RPC_4718), UniProt Q20X96, EC 2.4.2.17
  1-(5-phospho-beta-D-ribosyl)-ATP + diphosphate = 5-phospho-alpha-D-ribose 1-diphosphate + ATP [RHEA:18473]
  Cofactors: Mg(2+)
  Regulation: Feedback inhibited by histidine.
  Location: Cytoplasm
  Function: Catalyzes the condensation of ATP and 5-phosphoribose 1-diphosphate to form N'-(5'-phosphoribosyl)-ATP (PR-ATP). Has a crucial role in the pathway because the rate of histidine biosynthesis seems to be controlled primarily by regulation of HisG enzymatic activity.
  Evidence for the pathway: by sequence model
Step 3 of 9: Phosphoribosyl-AMP cyclohydrolase, gene hisI (RPC_3113), UniProt Q212N1, EC 3.5.4.19
  1-(5-phospho-beta-D-ribosyl)-5'-AMP + H2O = 1-(5-phospho-beta-D-ribosyl)-5-[(5-phospho-beta-D-ribosylamino)methylideneamino]imidazole-4-carboxamide [RHEA:20049]
  Cofactors: Mg(2+), Zn(2+)
  Location: Cytoplasm
  Function: Catalyzes the hydrolysis of the adenine ring of phosphoribosyl-AMP.
  Evidence for the pathway: by sequence model
Step 4 of 9: 1-(5-phosphoribosyl)-5-[(5-phosphoribosylamino)methylideneamino] imidazole-4-carboxamide isomerase, gene hisA (RPC_0307), UniProt Q21CK4, EC 5.3.1.16
  1-(5-phospho-beta-D-ribosyl)-5-[(5-phospho-beta-D-ribosylamino)methylideneamino]imidazole-4-carboxamide = 5-[(5-phospho-1-deoxy-D-ribulos-1-ylimino)methylamino]-1-(5-phospho-beta-D-ribosyl)imidazole-4-carboxamide [RHEA:15469]
  Location: Cytoplasm
  Evidence for the pathway: by sequence model
Step 5 of 9: Imidazole glycerol phosphate synthase subunit HisF, gene hisF (RPC_0310), UniProt Q21CK1, EC 4.3.2.10
  5-[(5-phospho-1-deoxy-D-ribulos-1-ylimino)methylamino]-1-(5-phospho-beta-D-ribosyl)imidazole-4-carboxamide + L-glutamine = D-erythro-1-(imidazol-4-yl)glycerol 3-phosphate + 5-amino-1-(5-phospho-beta-D-ribosyl)imidazole-4-carboxamide + L-glutamate + H(+) [RHEA:24793]
  Location: Cytoplasm
  Function: IGPS catalyzes the conversion of PRFAR and glutamine to IGP, AICAR and glutamate. The HisF subunit catalyzes the cyclization activity that produces IGP and AICAR from PRFAR using the ammonia provided by the HisH subunit.
  Evidence for the pathway: by sequence model
Step 6 of 9: Imidazoleglycerol-phosphate dehydratase, gene hisB (RPC_0304), UniProt Q21CK7, EC 4.2.1.19
  D-erythro-1-(imidazol-4-yl)glycerol 3-phosphate = 3-(imidazol-4-yl)-2-oxopropyl phosphate + H2O [RHEA:11040]
  Location: Cytoplasm
  Evidence for the pathway: by sequence model
Step 7 of 9: Histidinol-phosphate aminotransferase, gene hisC (RPC_4283), UniProt Q20YH9, EC 2.6.1.9
  L-histidinol phosphate + 2-oxoglutarate = 3-(imidazol-4-yl)-2-oxopropyl phosphate + L-glutamate [RHEA:23744]
  Cofactors: pyridoxal 5'-phosphate
  Evidence for the pathway: by sequence model
